Regulated entity: FERMT1
Type: protein
Organism: Homo sapiens
Identifier: Q9BQL6
Protein name: Fermitin family homolog 1

Curated causal relations that act on it:
1. CyclinB/CDK1 (complex: CDK1, CCNB1) destabilizes FERMT1 by phosphorylation at Ser174 (LESSPTAsGSSVSPG), Ser179 (TASGSSVsPGLYSKT), Ser176 (SSPTASGsSVSPGLY).
  Evidence (PMID 35469017; Homo sapiens, HeLa cell): CDK1–cyclin B1 mediates KIND1 and KIND2 phosphorylation at mitotic entry . MS of KIND1 and KIND2 immunoprecipitates from STLC-arrested HeLa cells confirmed the phosphorylation of KIND1-S179 and KIND2-S181 and revealed phosphorylation of closely adjacent serine residues (KIND1: SSphS174GphS176PVphS179PGLYSK; KIND2: GphS175GphS177IYphS180phS181PGLYSK), although to a weaker extent (Supplementary Table 2).
  Evidence (PMID 35469017; Homo sapiens, HeLa cell): CDK1–cyclin B1 mediates KIND2 phosphorylation at mitotic entry.
2. hsa-mir-146a-5p (microRNA) represses the expression of FERMT1 by post transcriptional regulation.
  Evidence (PMID 28595995; Homo sapiens, keratocyte): Transfection of miR-146a suppressed the luciferase activity of reporters containing 3' UTR regions of FERMT1. Transfection of miR-146a suppressed the expression of endogenous FERMT1 at the mRNA level and, to a lesser extent, at the protein level, when stimulated with TNF-α, IFN-γ, or IL-17A.
3. CUL9 (Cullin-9) destabilizes FERMT1 by ubiquitination.
  Evidence (PMID 35469017; Homo sapiens, HeLa cell): M-phase-specific CDK1–cyclin B1 complex directly binds KIND1 and KIND2 and phosphorylates a conserved proline-directed CDK1 consensus motif in the flexible and intrinsically disordered loop of the F1 domain. This then results in the recruitment of the CUL9–FBXL10 complex, modification with K48-linked polyubiquitin chains and proteasomal degradation of KIND1 and KIND2.